Regulation of PLK1 Activity at G2/M Transition

Organism: Homo sapiens
Source: Reactome R-HSA-2565942

Part of: G2/M Transition

The kinase activity of PLK1 is required for cell cycle progression as PLK1 phosphorylates and regulates a number of cellular proteins during mitosis. Centrosomic AURKA (Aurora A kinase), catalytically activated through AJUBA facilitated autophosphorylation on threonine residue T288 at G2/M transition (Hirota et al. 2003), activates PLK1 on centrosomes by phosphorylating threonine residue T210 of PLK1, critical for PLK1 activity (Jang et al. 2002), in the presence of BORA (Macurek et al. 2008, Seki et al. 2008). Once activated, PLK1 phosphorylates BORA and targets it for ubiquitination mediated degradation by SCF-beta-TrCP ubiquitin ligases. Degradation of BORA is thought to allow PLK1 to interact with other substrates (Seki, Coppinger, Du et al. 2008, Seki et al. 2008).
The interaction of PLK1 with OPTN (optineurin) provides a negative-feedback mechanism for regulation of PLK1 activity. Phosphorylated PLK1 binds and phosphorylates OPTN associated with the Golgi membrane GTPase RAB8, promoting dissociation of OPTN from Golgi and translocation of OPTN to the nucleus. Phosphorylated OPTN facilitates the mitotic phosphorylation of the myosin phosphatase subunit PPP1R12A (MYPT1) and myosin phosphatase activation (Kachaner et al. 2012). The myosin phosphatase complex dephosphorylates threonine residue T210 of PLK1 and inactivates PLK1 (Yamashiro et al. 2008).
References, PMID: 18477460, 13678582, 12207013, 18615013, 18566290, 22365832, 18378770

Steps in order:

Step 1. AJUBA binds centrosome-associated AURKA
AJUBA, a LIM domain-containing protein, binds centrosome-associated AURKA (Aurora A kinase) through interaction of LIM-2 and LIM-3 domains of AJUBA with the N-terminus of AURKA (Hirota et al. 2003).
AJUBA + Centrosome:AURKA -> Centrosome:AURKA:AJUBA
Location: cytosol
Where:
  Centrosome:AURKA = complex of centrosome, AURKA
  centrosome = complex of ALMS1, Cep290, Cep57, SSNA1, NINL, DYNLL1, PCM1, CEP250, NEK2, PRKACA, TUBA1A, TUBB4A, DCTN3, TUBA4A, TUBG1, Cep152, OFD1, TUBB4B, FOP (CEP43), YWHAG, Cep192, Cep78, CDK5RAP2, SFI1, AKAP9, Cep72, CSNK1E, NDE1, CCP110, Cep164, CPAP, Cep76, PCNT, Cep41, DYNC1I2, CSNK1D, SDCCAG8, Cep63, Cep131, NEDD1, Clasp1, CDK1, PLK4, PRKAR2B, ODF2, Cep135, DCTN1-2, CETN2, PLK1, MAPRE1, CKAP5, YWHAE, TUBB, DCTN2, HSP90AA1(2-732), HAUS complex, ACTR1A, DYNC1H1, CNTRL, PPP2R1A, PAFAH1B1, Cep70
  HAUS complex = complex of HAUS5, HAUS6, HAUS1, HAUS3, HAUS8, HAUS2, HAUS4, HAUS7
  Centrosome:AURKA:AJUBA = complex of AJUBA, Centrosome:AURKA
References, PMID: 13678582
Followed by: step 2

Step 2. AJUBA facilitates AURKA autophosphorylation
AURKA (Aurora A kinase) activation through autophosphorylation of threonine T288 is facilitated by AJUBA binding. AJUBA is also phosphorylated by AURKA on an unidentified serine or threonine residue (Hirota et al. 2003).
Centrosome:AURKA:AJUBA + 2 ATP -> p-AJUBA + 2 ADP + Centrosome:p-T288-AURKA
Location: cytosol
Catalyst: Centrosome:AURKA:AJUBA, protein serine/threonine kinase activity (active unit: AURKA) (EC 2.7.11.-)
Where:
  p-AJUBA: with O-phospho-L-serine
  Centrosome:p-T288-AURKA = complex of centrosome, p-T288-AURKA
  p-T288-AURKA: with O-phospho-L-threonine at 288
References, PMID: 13678582
Followed by: step 4

Step 3. CCNB:CDK1 phosphorylates BORA
CDK1 in complex with cyclin B was shown to phosphorylate both human and Drosophila BORA protein, with BORA showing remarkable evolutionary conservation (Hutterer et al. 2006). CCNB1:CDK1 complex was shown to phosphorylate human BORA on an evolutionarily conserved serine residue S252, which provides a docking site for PLK1 (Chan et al. 2008). By liquid chromatography-tandem mass spectrometry (LC-MS/MS) mapping of in vivo and in vitro (using CCNB1:CDK1 complex) CDK1-dependent phosphorylation sites in human BORA during G2 phase in human cells, nine evolutionarily conserved residues were identified, reported at least once in vivo and once in vitro: T15, S27, S41, T52, S112, S252, S274, S278, and S375 (Thomas et al. 2016). The N-terminal fragment of BORA, consisting of the first 225 amino acids, was found to be sufficient to support PLK1 activation, and, of the CDK1-dependent phospho sites, S41 and S112 were found to be particularly important (Thomas et al. 2016). BORA was not detected in the CCNA2 co-immunoprecipitate 4 hours after release of the double thymidine block, but was detected in the CCNB1 co-immunoprecipitate, although both CCNA2:CDK1 and CCNB1:CDK1 are active at the 4 h mark, implicating CCNB1:CDK1 as the main BORA kinase (Thomas et al. 2016). However, BORA was recovered from the cytosolic CCNA2 co-immunoprecipitate at the start of G2 (Silva Cascales et al. 2021) and was shown to be phosphorylated in vitro by CCNA2:CDK2 complex (Silva Cascales et al. 2021, Tavernier et al. 2021). As CDK1 is critical for in vivo cytosolic localization of CCNA2 at the start of G2 phase, and as cytosolic localization of CCNA2 is critical for BORA-mediated PLK1 activation, it is plausible that CCNA:CDK1 complexes perform the initial phosphorylation of BORA, and that CCNB:CDK1 becomes the predominant BORA kinase later in G2 (Silva Cascales et al. 2021). In Xenopus egg extracts, Ccna:Cdk1 mediates phosphorylation of Bora on a conserved residue S110 (corresponds to S112 in human BORA), which promotes Aurka-mediated phosphorylation of Plx1 (Xenopus Plk1 homologue) (Vigneron et al. 2018). In both Xenopus egg extracts (Vigneron et al. 2018) and cycling human cells (Gheghiani et al. 2017, Silva Cascales et al. 2021) activation of CCNA:CDK1 complexes precedes and stimulates the activation of PLK1, which precedes and stimulates the activation of CCNB:CDK1.
BORA + 9 ATP -> 9 ADP + p-7S,2T-BORA
Location: cytosol
Catalyst: CCNB1,CCNB2:p-T161-CDK1, cyclin-dependent protein serine/threonine kinase activity (EC 2.7.11.22)
Where:
  p-7S,2T-BORA: with O-phospho-L-threonine at 15, O-phospho-L-serine at 27, O-phospho-L-serine at 41, O-phospho-L-threonine at 52, O-phospho-L-serine at 112, O-phospho-L-serine at 252, O-phospho-L-serine at 274, O-phospho-L-serine at 278, O-phospho-L-serine at 375
  CCNB1,CCNB2:p-T161-CDK1 = any of CCNB1:p-T161-CDK1, CCNB2:p-T161-CDK1
  CCNB1:p-T161-CDK1 = complex of CCNB1, p-T161-CDK1
  p-T161-CDK1: with O-phospho-L-threonine at 161
  CCNB2:p-T161-CDK1 = complex of CCNB2, p-T161-CDK1
References, PMID: 28591578, 18521620, 27068477, 16890155, 33402344, 33771996, 29870721
Follows, from another pathway: CCNA:CDK1 complex translocates to the cytosol (in Cyclin A/B1/B2 associated events during G2/M transition); Dephosphorylation of cytoplasmic Cyclin B1/B2:phospho-Cdc2 (Thr 14, Tyr 15) complexes by CDC25B (in Cyclin A/B1/B2 associated events during G2/M transition)
Followed by: step 4

Step 4. BORA binds PLK1 and AURKA
BORA is able to interact with both AURKA (Aurora A kinase) and PLK1. Binding of BORA to PLK1 increases the accessibility of PLK1 threonine residue T210 and also brings PLK1 in proximity to AURKA, enabling AURKA to phosphorylate T210 of PLK1 and thereby activate PLK1 (Seki et al. 2008). While BORA is required for mitotic activation of AURKA in Drosophila (Hutterer et al. 2006), it does not significantly activate AURKA in human cells (Seki et al. 2008). AURKA is able to phosphorylate BORA in vitro, but the functional significance of this modification has not been determined (Hutterer et al. 2006).
PLK1 + p-7S,2T-BORA + Centrosome:p-T288-AURKA -> Centrosome:p-T288-AURKA:p-S252-BORA:PLK1
Location: cytosol
Where:
  Centrosome:p-T288-AURKA:p-S252-BORA:PLK1 = complex of p-S252-BORA:PLK1, Centrosome:p-T288-AURKA
  p-S252-BORA:PLK1 = complex of PLK1, p-7S,2T-BORA
References, PMID: 18566290, 16890155
Follows, from another pathway: CCNA:CDK1 phosphorylates BORA (in Cyclin A/B1/B2 associated events during G2/M transition); FOXM1 stimulates PLK1 transcription (in Polo-like kinase mediated events)
Followed by: step 5

Step 5. AURKA phosphorylates PLK1
AURKA (Aurora A kinase) phosphorylates PLK1 on threonine residue T210 that lies in the conserved aurora kinase consensus site (Seki et al. 2008). PLK1 needs to be phosphorylated on T210 to become catalytically active (Jang et al. 2002). BORA, but not other AURKA co-activators, facilitate PLK1 phosphorylation by AURKA (Macurek et al. 2008, Seki et al. 2008).
Centrosome:p-T288-AURKA:p-S252-BORA:PLK1 + ATP -> ADP + p-7S,2T-BORA:p-T210-PLK1 + Centrosome:p-T288-AURKA
Location: cytosol
Catalyst: Centrosome:p-T288-AURKA:p-S252-BORA:PLK1, protein serine/threonine kinase activity (active unit: p-T288-AURKA) (EC 2.7.11.-)
Where:
  p-7S,2T-BORA:p-T210-PLK1 = complex of p-T210-PLK1, p-7S,2T-BORA
  p-T210-PLK1: with O-phospho-L-threonine at 210
References, PMID: 18615013, 12207013, 18566290
Followed by: step 6, step 10

Step 6. PLK1 phosphorylates BORA
PLK1 phosphorylates BORA on serine residue S497 and threonine residue T501 that both lie in the DSGYNT degron recognized by beta-TrCP F-box proteins (Seki et al. 2008).
p-7S,2T-BORA:p-T210-PLK1 + ATP -> p-T210-PLK1 + ADP + p-8S,3T-BORA
Location: cytosol
Catalyst: p-7S,2T-BORA:p-T210-PLK1, protein serine/threonine kinase activity (active unit: p-T210-PLK1) (EC 2.7.11.-)
Where:
  p-8S,3T-BORA: with O-phospho-L-threonine at 15, O-phospho-L-serine at 27, O-phospho-L-serine at 41, O-phospho-L-threonine at 52, O-phospho-L-serine at 112, O-phospho-L-serine at 252, O-phospho-L-serine at 274, O-phospho-L-serine at 278, O-phospho-L-serine at 375, O-phospho-L-serine at 497, O-phospho-L-threonine at 501
References, PMID: 18378770
Followed by: step 7, step 9
Leads on, in another pathway, to: Recruitment of PLK1 to phosphorylated GORASP1 (GRASP65) (in Golgi Cisternae Pericentriolar Stack Reorganization); PLK1 phosphorylates NUDC (in EML4 and NUDC in mitotic spindle formation); Phosphorylation of cohesin by PLK1 at centromeres (in Resolution of Sister Chromatid Cohesion); PLK1 phosphorylates NEK9 (in Activation of NIMA Kinases NEK9, NEK6, NEK7); Phosphorylation of cohesin by PLK1 at chromosomal arms (in Resolution of Sister Chromatid Cohesion)

Step 7. Phosphorylated BORA binds SCF-beta-TrCp1/2
The substrate recognition subunits beta-TrCP (BTRC) and beta-TrCP2 (FBXW11) of SCF-beta-TrPC1 and SCF-beta-TrPC2 ubiquitin ligases, respectively, bind the phosphorylated DSGYNT motif of BORA (Seki et al. 2008).
SCF-beta-TrCp1,2 + p-8S,3T-BORA -> p-8S,3T-BORA:SCF-beta-TrCp1/2
Location: cytosol
Where:
  SCF-beta-TrCp1,2 = any of BTRC:CUL1:SKP1, CUL1:FBXW11:SKP1
  BTRC:CUL1:SKP1 = complex of BTRC, Skp1, Cul1
  CUL1:FBXW11:SKP1 = complex of FBXW11, Skp1, Cul1
  p-8S,3T-BORA:SCF-beta-TrCp1/2 = complex of SCF-beta-TrCp1,2, p-8S,3T-BORA
References, PMID: 18378770
Followed by: step 8

Step 8. SCF-beta-TrCp1/2 ubiquitinates phosphorylated BORA
SCF-beta-TrCP ubiquitin ligases promote ubiquitination and degradation of BORA phosphorylated by PLK1, and this is required for timely mitotic progression (Seki et al. 2008).
p-8S,3T-BORA:SCF-beta-TrCp1/2 + ubiquitin -> SCF-beta-TrCp1,2 + Ub-p-8S,3T-BORA
Location: cytosol
Catalyst: p-8S,3T-BORA:SCF-beta-TrCp1/2, ubiquitin-protein transferase activity (active unit: SCF-beta-TrCp1,2) (EC 6.3.2.19)
Where:
  ubiquitin = any of RPS27A(1-76), UBA52(1-76), UBB(1-76), UBB(77-152), UBB(153-228), UBC(1-76), UBC(77-152), UBC(153-228), UBC(229-304), UBC(305-380), UBC(381-456), UBC(457-532), UBC(533-608), UBC(609-684)
  Ub-p-8S,3T-BORA = complex of p-8S,3T-BORA, ubiquitin
References, PMID: 18378770

Step 9. Cytosolic PLK1 translocates to the nucleus
PLK1 is induced in S phase and can be find in both cytosol and nucleus in S and G2 phases of the cell cycle. PLK1 possesses a bipartite nuclear localization signal (NLS) that enables it to enter the nucleus (Taniguchi et al. 2002).
p-T210-PLK1 [cytosol] -> p-T210-PLK1 [nucleoplasm]
References, PMID: 12364337
Followed by: step 12
Leads on, in another pathway, to: Down Regulation of Emi1 through Phosphorylation of Emi1 (in Mitotic Metaphase/Anaphase Transition); Inactivation of Myt1 kinase (in Polo-like kinase mediated events); Inactivation of Wee1 kinase (in Polo-like kinase mediated events); PLK1 binds FOXM1 (in Polo-like kinase mediated events); PLK1 binds phosphorylated condensin II complex (in Condensation of Prophase Chromosomes)

Step 10. PLK1 phosphorylates OPTN
Activated PLK1 phosphorylates OPTN (optineurin) on serine residue S177. Phosphorylation at S177 disrupts OPTN binding to Golgi-membrane localized RAB8A (Kachaner et al. 2012).
OPTN:RAB8A:GTP [Golgi membrane] + ATP [cytosol] -> ADP [cytosol] + p-S177-OPTN [cytosol] + RAB8A:GTP [Golgi membrane]
Catalyst: p-T210-PLK1 [cytosol], protein serine/threonine kinase activity (EC 2.7.11.-)
Where:
  OPTN:RAB8A:GTP = complex of OPTN, RAB8A:GTP
  RAB8A:GTP = complex of GTP, RAB8A
  p-S177-OPTN: with O-phospho-L-serine at 177
References, PMID: 22365832
Followed by: step 11

Step 11. Phosphorylated OPTN translocates to the nucleus
Phosphorylation of OPTN (optineurin) on serine S177 by PLK1 promotes translocation of OPTN to the nucleus (Kachaner et al. 2012).
p-S177-OPTN [cytosol] -> p-S177-OPTN [nucleoplasm]
References, PMID: 22365832
Followed by: step 12

Step 12. Myosin phosphatase dephosphorylates PLK1
The myosin phosphatase complex can dephosphorylate PLK1 threonine residue T210 and inactivate PLK1 (Yamashiro et al. 2008). Myosin phosphatase is activated through phosphorylation of its PPP1R12A (MYPT1) subunit. Several kinases, including CDK1 (Yamashiro et al. 2008) and LATS1 (Chiyoda et al. 2012) have been implicated in myosin phosphatase activation, but the position and temporal order of key PPP1R12A phosphorylations need to be investigated further. Phosphorylated OPTN (optineurin) is able to bind PPP1R12A (MYPT1) and positively regulates PLK1 dephosphorylation by myosin phosphatase, posibly by facilitating PPP1R12A phosphorylation and myosin phosphatase activation (Kachaner et al. 2012).
p-T210-PLK1 + H2O -> PLK1 + Pi
Location: nucleoplasm
Catalyst: Phosphorylated Myosin Phosphatase, protein serine/threonine phosphatase activity (EC 3.1.3.16)
Activators (+): p-S177-OPTN
Where:
  Phosphorylated Myosin Phosphatase = complex of PPP1R12B-4, p-S473-PPP1R12A, PPP1CB
  p-S473-PPP1R12A: with O-phospho-L-serine at 473
References, PMID: 18477460, 22641346, 22365832

Genes (87): ACTR1A, AJUBA, AKAP9, ALMS1, AURKA, BORA, BTRC, CCNB1, CCNB2, CCP110, CDK1, CDK5RAP2, CEP131, CEP135, CEP152, CEP164, CEP192, CEP250, CEP290, CEP41, CEP43, CEP57, CEP63, CEP70, CEP72, CEP76, CEP78, CETN2, CKAP5, CLASP1, CNTRL, CPAP, CSNK1D, CSNK1E, CUL1, DCTN1, DCTN2, DCTN3, DYNC1H1, DYNC1I2, DYNLL1, FBXW11, HAUS1, HAUS2, HAUS3, HAUS4, HAUS5, HAUS6, HAUS7, HAUS8, HSP90AA1, MAPRE1, NDE1, NEDD1, NEK2, NINL, ODF2, OFD1, OPTN, PAFAH1B1, PCM1, PCNT, PLK1, PLK4, PPP1CB, PPP1R12A, PPP1R12B, PPP2R1A, PRKACA, PRKAR2B, RAB8A, RPS27A, SDCCAG8, SFI1, SKP1, SSNA1, TUBA1A, TUBA4A, TUBB, TUBB4A, TUBB4B, TUBG1, UBA52, UBB, UBC, YWHAE, YWHAG